Organisms with evidence: Methanocaldococcus jannaschii, Escherichia coli str. K-12 substr. MG1655, Marinomonas mediterranea MMB-1, Hormoscilla spongeliae SP12, Synechocystis sp. PCC 6803, Mycobacterium tuberculosis variant bovis, Pseudoalteromonas luteoviolacea 2ta16, Mycobacterium tuberculosis H37Rv
Source: MetaCyc
The source copy stores no step order; order and directions below are inferred from shared metabolites.

Steps:
1. chorismate => 4-hydroxybenzoate + pyruvate (EC 4.1.3.40)
   enzyme: chorismate lyase [Methanocaldococcus jannaschii], encoded by MJ0807
   enzyme: chorismate lyase, gene not recorded
   enzyme: chorismate lyase [Escherichia coli], encoded by ubiC (b4039); inhibited by 3-(carboxymethylaminomethyl)-4-hydroxybenzoate (competitive), 4-hydroxybenzaldehyde (competitive), vanillate (competitive), 4-hydroxybenzoate (competitive); located in cytosol
   enzyme: chorismate lyase [Marinomonas mediterranea MMB-1], encoded by bmp6 (F2K0Z1)
   enzyme: chorismate lyase [Hormoscilla spongeliae SP12], encoded by bmp6 (A0A1S6M1P0)
   enzyme: chorismate lyase [Synechocystis sp. PCC 6803], encoded by sll1797 (P73322)
   enzyme: chorismate lyase [Mycobacterium bovis], encoded by Mb2973c (BQ2027_MB2973C)
   enzyme: chorismate lyase [Pseudoalteromonas luteoviolacea 2ta16], encoded by bmp6 (V4HSG8)
   enzyme: chorismate lyase [Mycobacterium tuberculosis], encoded by Rv2949c
2. S-adenosyl-L-methionine + 4-hydroxybenzoate => S-adenosyl-L-homocysteine + methylparaben (EC 2.1.1.M17)
   no enzyme is linked to this step in the database
3. methylparaben + dTDP-β-L-rhamnose => 4-O-(α-L-rhamnopyranosyl)-hydroxybenzoate methyl ester + dTDP + H+ (EC 2.4.1.M3)
   enzyme: 4-hydroxybenzoate rhamnosyltransferase [Mycobacterium tuberculosis], encoded by Rv2962c
4. S-adenosyl-L-methionine + 4-O-(α-L-rhamnopyranosyl)-hydroxybenzoate methyl ester => p-HBAD-I + S-adenosyl-L-homocysteine + H+ (EC 2.1.1.M13)
   enzyme: O-methyl-4-O-(α-L-rhamnopyranosyl)-hydroxybenzoate 2'-O-methyltransferase [Mycobacterium tuberculosis], encoded by Rv2959c
5. dTDP-β-L-rhamnose + p-HBAD-I => O-methyl-4-O-[α-L-rhamnopyranosyl-(1→3)-2-O-methyl-α-L-rhamnopyranosyl]-hydroxybenzoate + dTDP + H+ (EC 2.4.1.M4)
   enzyme: O-methyl-4-O-(2-O-methyl-α-L-rhamnopyranosyl)-hydroxybenzoate rhamnosyltransferase [Mycobacterium tuberculosis], encoded by Rv2958c
6. GDP-β-L-fucose + O-methyl-4-O-[α-L-rhamnopyranosyl-(1→3)-2-O-methyl-α-L-rhamnopyranosyl]-hydroxybenzoate => O-methyl-4-O-[α-L-fucopyranosyl-(1→3)-α-L-rhamnopyranosyl-(1→3)-2-O-methyl-α-L-rhamnopyranosyl]-hydroxybenzoate + GDP + H+ (EC 2.4.1.M5)
   enzyme: O-methyl-4-O-[α-L-rhamnopyranosyl-(1→3)-2-O-methyl-α-L-rhamnopyranosyl]-hydroxybenzoate fucosyltransferase [Mycobacterium tuberculosis], encoded by Rv2957
7. S-adenosyl-L-methionine + O-methyl-4-O-[α-L-fucopyranosyl-(1→3)-α-L-rhamnopyranosyl-(1→3)-2-O-methyl-α-L-rhamnopyranosyl]-hydroxybenzoate => O-methyl-4-O-[2-O-methyl-α-L-fucopyranosyl-(1→3)-α-L-rhamnopyranosyl-(1→3)-2-O-methyl-α-L-rhamnopyranosyl]-hydroxybenzoate + S-adenosyl-L-homocysteine + H+ (EC 2.1.1.M14)
   enzyme: O-methyl-4-O-[α-L-fucopyranosyl-(1→3)-α-L-rhamnopyranosyl-(1→3)-2-O-methyl-α-L-rhamnopyranosyl]-hydroxybenzoate 2'''-O-methyltransferase [Mycobacterium tuberculosis], encoded by Rv2956 (I6Y242)
8. S-adenosyl-L-methionine + O-methyl-4-O-[2-O-methyl-α-L-fucopyranosyl-(1→3)-α-L-rhamnopyranosyl-(1→3)-2-O-methyl-α-L-rhamnopyranosyl]-hydroxybenzoate => O-methyl-4-O-[2,4-di-O-methyl-α-L-fucopyranosyl-(1→3)-α-L-rhamnopyranosyl-(1→3)-2-O-methyl-α-L-rhamnopyranosyl]-hydroxybenzoate + S-adenosyl-L-homocysteine + H+ (EC 2.1.1.M15)
   enzyme: O-methyl-4-O-[2-O-methyl-α-L-fucopyranosyl-(1→3)-α-L-rhamnopyranosyl-(1→3)-2-O-methyl-α-L-rhamnopyranosyl]-hydroxybenzoate 4'''-O-methyltransferase [Mycobacterium tuberculosis], encoded by Rv2955c (P95137)
9. S-adenosyl-L-methionine + O-methyl-4-O-[2,4-di-O-methyl-α-L-fucopyranosyl-(1→3)-α-L-rhamnopyranosyl-(1→3)-2-O-methyl-α-L-rhamnopyranosyl]-hydroxybenzoate => p-HBAD-II + S-adenosyl-L-homocysteine + H+ (EC 2.1.1.M16)
   enzyme: O-methyl-4-O-[2,4-di-O-methyl-α-L-fucopyranosyl-(1→3)-α-L-rhamnopyranosyl-(1→3)-2-O-methyl-α-L-rhamnopyranosyl]-hydroxybenzoate 3'''-O-methyltransferase [Mycobacterium tuberculosis], encoded by Rv2954c (I6X5U4)

Genes (13): MJ0807, ubiC, bmp6, sll1797, Mb2973c, Rv2949c, Rv2962c, Rv2959c, Rv2958c, Rv2957, Rv2956, Rv2955c, Rv2954c

The pathway described above is: p-HBAD biosynthesis

Identifier: PWY-7745
Pathway class: Fatty Acid and Lipid Biosynthesis
Expected taxonomic range: Nocardiaceae; Mycobacteriaceae
